militarinone C
Homo sapiens, Comparative Toxicogenomics Database, MeSH C476669

Effects on cell and tissue processes:
- [aristolochic acid I affects cellular metabolic process] which results in decreased abundance of militarinone C, in Kidney, Cell Line (PMID 33212167)
